A drug

## Properties
- Formula: C27H30FN7O. C2H4O2
- Exact mass: 547.2707
- Mol weight: 547.62

## Efficacy
- Antifibrotic, TNIK inhibitor

## Targets
- TNIK

The drug described above: Rentosertib acetate (USAN)
KEGG drug D13107

## Classification
- Target-based classification of drugs > Protein kinases > Serine/threonine kinases > STE group > TNIK

## Comment
- Treatment of idiopathic pulmonary fibrosis
- Chemical structure group: DG03341

## Cross-references
- CAS: 2945838-77-5
- PubChem: 508750777
